Automatic matches of the figure's words to Homo sapiens gene names (unchecked): TNF, TRADD, FADD, RIPK1, RIPK3, MLKL

Caption: TNFR1-mediated neuronal necroptosis is associated with the neuroinflammatory microenvironment in Alzheimer's disease (AD).(A) Intracellular tau tangles, extracellular amyloid plaques, increased levels of cytokines including TNF, as well as glial activation, T-cell activation, and neuronal death are neuropathological hallmarks of AD. Cellular phenotypes with high TNFR1 and low TNFR2 are associated with neurodegenerative pathology and those with low TNFR1 and high TNFR2 may be neuroprotective. (B) Interaction between TNFR1 signaling axis and autolysosomal pathway under neuroinflammatory condition. Pathogenic triad of lysosomal acidification defect, autophagic impairment, and mitochondrial dysfunction contributes to TNFR1-induced neuronal necroptosis. Modulation of the autolysosomal network, including alteration of lysosomal acidification, determines the cell fate to adopt the necroptosis or survival pathway. Created with BioRender.com. FADD: Fas-associated death domain; MLKL: mixed lineage kinase domain-like protein; P: phosphorylated form of proteins; RIPK1/3: receptor-interacting protein kinase 1/3; ROS: reactive oxygen species; TNF: tumor necrosis factor; TNFR1/2: tumor necrosis factor receptor 1/2; TRADD: TNFR1-associated death domain.
Paper: Autolysosomal acidification impairment as a mediator for TNFR1 induced neuronal necroptosis in Alzheimer's disease. Evridiki Asimakidou, et al. Neural Regen Res. 2024 Sep;19(9):1869-1870. PMC11040299, F1
Pathway figure: Autolysosomal acidification impairment as a mediator for TNFR1 induced neuronal necroptosis in Alzheimer's disease
